IL13 (interleukin 13)
Signalling relations curated in SPIKE. Organism: Homo sapiens.

- Upstream: ELAVL1 activates (+) IL13 by mrna stability [Casolaro 2008, PMID 18279945]